Putative isochorismatase family protein rutB (rutB, b1011, UniProt P75897); also called Pyrimidine utilization protein B

Organism: Escherichia coli K-12 MG1655
EC: 3.5.1.110
General function: Involved in hydrolase activity, acting on carbon-nitrogen (but not peptide) bonds, in linear amides
Specific function: Makes part of the rut operon, which is required for the utilization of pyrimidines as sole nitrogen source

Reactions
Ureidoacrylate + Water <=> 3-Aminoacrylate + Carbamic acid
3-ureidoacrylate + Water => Hydrogen ion + Carbamic acid + 3-Aminoacrylate
(Z)-2-methylureidoacrylate peracid + Water => (Z)-2-methyl-peroxyaminoacrylate + Carbamic acid + Hydrogen ion

Metabolites
(Z)-2-Methyl-peroxyaminoacrylate; (Z)-2-Methyl-ureidoacrylate peracid; (Z)-3-Ureidoacrylate; 3-Aminoacrylate; Ammonia; Carbamic acid; Carbon dioxide; Hydrogen ion; Peroxyaminoacrylate; Ureidoacrylate peracid; Water

Gene Ontology
Function: catalytic activity
Process: metabolic process

References
PMID 9278503, PMID 16738553, PMID 16540542, PMID 8905232